# Todralazine hydrochloride hydrate (JP18)
KEGG drug D05034
Also called: Apiracohl (TN)

Properties:
- Formula: C11H12N4O2. HCl. H2O
- Exact mass: 286.0833
- Mol weight: 286.71

Efficacy:
- Antihypertensive, Vasodilator (peripheral)

Class:
- Cardiovascular agent
- DG02046  Hydrazinophthalazine derivative

Classification:
- Drug groups > Cardiovascular agent > DG02046  Hydrazinophthalazine derivative > DG01944  Todralazine
- Drugs listed in the Japanese Pharmacopoeia > Chemicals

Comment:
- Chemical structure group: DG01944

Cross-references:
- PubChem: 47206761
- LigandBox: D05034
